# Bupranolol Action Pathway (SMP0000670, PW000647)

Organism: Homo sapiens
Category: Metabolite Pathway / Drug Action

## Summary
Bupranolol is a nonselective beta-blocker with structural similarity to propanolol. Both drugs do not have intrinsic sympathomimetic activity. It competes with catecholamines for binding beta-1 adrenergic receptors in the heart to inhibit sympathetic activation. This inhibition causes decreased heart rate, cardiac output, blood pressure

## Proteins
Sodium/potassium-transporting ATPase subunit alpha-3 (ATP1A3, P13637); Ryanodine receptor 2 (RYR2, Q92736); ATP-binding cassette sub-family C member 8 (ABCC8, Q09428); Sodium channel protein type 5 subunit alpha (SCN5A, Q14524); ATPase, (Na+)/K+ transporting, beta 4 polypeptide (B7ZKV8); Sodium/potassium-transporting ATPase subunit gamma (FXYD2, P54710); Beta-1-syntrophin (SNTB1, Q13884); Troponin; ATP-binding cassette sub-family C member 9 (ABCC9, O60706); Sodium/potassium-transporting ATPase subunit beta-3 (ATP1B3, P54709); Potassium voltage-gated channel subfamily A member 5 (KCNA5, P22460); Disks large homolog 1 (DLG1, Q12959); Sarcoplasmic/endoplasmic reticulum calcium ATPase 2 (ATP2A2, P16615); Sodium/calcium exchanger 1 (SLC8A1, P32418); Inward rectifier potassium channel 2 (KCNJ2, P63252); Muscarinic acetylcholine receptor M2 (CHRM2, P08172); cAMP-dependent protein kinase catalytic subunit alpha (PRKACA, P17612); Sodium/potassium-transporting ATPase subunit beta-1 (ATP1B1, P05026); Sodium/potassium-transporting ATPase subunit beta-2 (ATP1B2, P14415); Voltage-dependent L-type calcium channel subunit alpha-1C (CACNA1C, Q13936); Potassium voltage-gated channel subfamily H member 2 (KCNH2, Q12809); Beta-2-syntrophin (SNTB2, Q13425); Alpha-1-syntrophin (SNTA1, Q13424); Potassium voltage-gated channel subfamily KQT member 1 (KCNQ1, P51787); Sodium/potassium-transporting ATPase subunit alpha-4 (ATP1A4, Q13733); Cardiac phospholamban (PLN, P26678); Potassium/sodium hyperpolarization-activated cyclic nucleotide-gated channel 4 (HCN4, Q9Y3Q4); Sodium/potassium-transporting ATPase subunit alpha-1 (ATP1A1, P05023); Voltage-dependent calcium channel subunit alpha-2/delta-2 (CACNA2D2, Q9NY47); Voltage-dependent T-type calcium channel subunit alpha-1G (CACNA1G, O43497); ATP-sensitive inward rectifier potassium channel 11 (KCNJ11, Q14654); Voltage-dependent T-type calcium channel subunit alpha-1H (CACNA1H, O95180); Voltage-dependent L-type calcium channel subunit beta-1 (CACNB1, Q02641); Beta-1 adrenergic receptor (ADRB1, P08588); cAMP-dependent protein kinase type I-alpha regulatory subunit (PRKAR1A, P10644); Potassium voltage-gated channel subfamily E member 1 (KCNE1, P15382); Kv channel-interacting protein 2 (KCNIP2, Q9NS61); Potassium voltage-gated channel subfamily E member 2 (KCNE2, Q9Y6J6); G protein-activated inward rectifier potassium channel 1 (KCNJ3, P48549); G protein-activated inward rectifier potassium channel 4 (KCNJ5, P48544); Inward rectifier potassium channel 4 (KCNJ4, P48050); Potassium voltage-gated channel subfamily D member 3 (KCND3, Q9UK17); Potassium channel subfamily K member 1 (KCNK1, O00180); Sodium/potassium-transporting ATPase subunit alpha-2 (ATP1A2, P50993); ATP-sensitive inward rectifier potassium channel 8 (KCNJ8, Q15842); Putative Dol-P-Glc:Glc(2)Man(9)GlcNAc(2)-PP-Dol alpha-1,2-glucosyltransferase (ALG10B, Q5I7T1); Tropomyosin beta chain (TPM2, P07951); Tropomyosin alpha-1 chain (TPM1, P09493)

## Metabolites
Adenosine diphosphate; Adenosine triphosphate; Bupranolol; Calcium; Phosphate; Potassium; Sodium; Water

## Steps
1. Transport: 3 Sodium [Extracellular Space] + Calcium [Cytosol] => Calcium [Extracellular Space] + 3 Sodium [Cytosol]; transporter: Sodium/calcium exchanger 1 (SLC8A1)
2. Transport: Potassium [Cytosol] => Potassium [Extracellular Space]; transporter: Potassium channel subfamily K member 1 (KCNK1), ATP-sensitive inward rectifier potassium channel (IKATP) (KCNJ8, ABCC8, KCNJ11, ABCC9), Voltage-gated rapid delayed rectifying potassium channel (IKr) (KCNE2, KCNH2, ALG10B), Inward rectifier potassium channel (IK1) (KCNJ2, KCNJ4), Voltage-gated slow delayed rectifying potassium channel (IK5) (KCNQ1, KCNE1), Voltage-gated ultra rapid delayed rectifying potassium channel (DLG1, KCNA5), Voltage-gated rapidly activating transient outward delayed rectifying potassium channel (IKto) (KCNIP2, KCND3), Acetylcholine-activated potassium channel (IKACh) (KCNJ5, KCNJ3)
3. Transport: Sodium [Extracellular Space] + Potassium [Cytosol] => Sodium [Cytosol] + Potassium [Extracellular Space]; transporter: Potassium/sodium hyperpolarization-activated cyclic nucleotide-gated channel 4 (HCN4)
4. Transport: 3 Sodium [Cytosol] + 2 Potassium [Extracellular Space] => 3 Sodium [Extracellular Space] + 2 Potassium [Cytosol]; transporter: Sodium/potassium ATPase (ATP1B2, ATP1A1, ATP1B1, FXYD2, ATP1A4, ATP1A2, ATP1B3, ATP1A3)
5. Transport: Sodium [Extracellular Space] => Sodium [Cytosol]; transporter: Voltage-gated sodium channel (INa) (SCN5A, SNTB1, SNTB2, SNTA1)
6. Transport: Calcium [Extracellular Space] => Calcium [Cytosol]; transporter: Voltage-gated T-type calcium channel (ICaT) (CACNA1G, CACNA1H), Voltage-depenent L-type calcium channel (CACNA2D2, CACNB1, CACNA1C)
7. Transport: Calcium [Cytosol] => Calcium [sarcoplasmic reticulum]; transporter: Ryanodine receptor 2 (RYR2)
8. Adenosine triphosphate [Cardiomyocyte, Cytosol] + Water [Cardiomyocyte, Cytosol] + Calcium [Cardiomyocyte, Cytosol] => Adenosine diphosphate [Cardiomyocyte, Cytosol] + Phosphate [Cardiomyocyte, Cytosol] + Calcium [Cardiomyocyte, sarcoplasmic reticulum]; catalyst: Sarcoplasmic/endoplasmic reticulum calcium ATPase 2 (ATP2A2) in sarcoplasmic reticulum; EC 3.6.3.8
9. Troponin + Calcium => Calcium_Troponin; in Cytoplasm

## Regulation
Activation (+): cAMP-dependent protein kinase catalytic subunit alpha (PRKACA) [Cytosol]; cAMP-dependent protein kinase type I-alpha regulatory subunit (PRKAR1A) [Cytosol]; G-protein signalling cascade; Beta-1 adrenergic receptor (ADRB1) [Cell Membrane]
Activation (+): cAMP-dependent protein kinase catalytic subunit alpha (PRKACA) [Cytosol]; cAMP-dependent protein kinase catalytic subunit alpha activates Voltage-depenent L-type calcium channel; Voltage-depenent L-type calcium channel (CACNA2D2, CACNA1C, CACNB1) [Cell Membrane]
Activation (+): cAMP-dependent protein kinase catalytic subunit alpha (PRKACA) [Cytosol]; cAMP-dependent protein kinase catalytic subunit alpha activates Ryanodine receptor 2; Ryanodine receptor 2 (RYR2) [sarcoplasmic reticulum]
Activation (+): Calcium [Cytosol]; Calcium activates Ryanodine receptor 2; Ryanodine receptor 2 (RYR2) [sarcoplasmic reticulum]
Activation (+): G-protein signalling cascade; Muscarinic acetylcholine receptor M2 (CHRM2) [Cell Membrane]; Acetylcholine-activated potassium channel (IKACh) (KCNJ5, KCNJ3)
Inhibition (-): Cardiac phospholamban inhibits Sarcoplasmic/endoplasmic reticulum calcium ATPase 2; Sarcoplasmic/endoplasmic reticulum calcium ATPase 2 (ATP2A2); Cardiac phospholamban (PLN) [sarcoplasmic reticulum]
[Calcium:Troponin] activates (+) Tropomyosin (TPM1, TPM2)
Inhibition (-): Bupranolol; Bupranolol Inhibition of Beta-1 adrenergic receptor; Beta-1 adrenergic receptor (ADRB1)

## Linked pathways
Muscle Contraction via Tropomyosin; G-protein signalling cascade; Cardiac phospholamban inhibits Sarcoplasmic/endoplasmic reticulum calcium ATPase 2; cAMP-dependent protein kinase catalytic subunit alpha activates Voltage-depenent L-type calcium channel; cAMP-dependent protein kinase catalytic subunit alpha activates Ryanodine receptor 2; Calcium activates Ryanodine receptor 2; Bupranolol Inhibition of Beta-1 adrenergic receptor

## References
PMID 26456674, PMID 2825170, PMID 10477438, PMID 15164054, PMID 2430951, PMID 7536695, PMID 14702039, PMID 12953268, PMID 12539047, PMID 15174025